Compound: Sulfamethoxazole
KEGG compound C07315

Properties:
  Formula: C10H11N3O3S
  Exact mass: 253.0521
  Mol weight: 253.28

Comment:
  Same as: D00447

Cross-references:
  CAS: 723-46-6
  PubChem: 9523
  ChEBI: 229918 9332
  PDB-CCD: 08D[PDBj]
  NIKKAJI: J4.525J
